A compound

## Properties
- Formula: C42H72O14
- Exact mass: 800.4922
- Mol weight: 801.01

## Classification
- Lipids > PR  Prenol lipids > PR01 Isoprenoids > PR0106 C30 isoprenoids (triterpenes) > PR010608 Dammarane triterpenoids
- Phytochemical compounds > Terpenoids > Triterpenoids (C30) > Dammarenes
- Dietary phytochemicals [br08012.html] > Other phytochemicals

The compound described above: Ginsenoside Rf
KEGG compound C08945

## Cross-references
- CAS: 52286-58-5
- PubChem: 11137
- KNApSAcK: C00003519
- NIKKAJI: J108.021K
